Organism: Arabidopsis thaliana
Source: PlantGSEA

Genes (64):
- AT1G62210 (uncharacterized protein)
- AT2G38610 (RNA-binding KH domain-containing protein)
- AT1G48750 (Bifunctional inhibitor/lipid-transfer protein/seed storage 2S albumin superfamily protein)
- AT2G41800 (imidazolonepropionase (Protein of unknown function, DUF642))
- SBT4.13 (subtilase 4.13)
- AT3G26140 (Cellulase (glycosyl hydrolase family 5) protein)
- BXL3 (beta-xylosidase 3)
- PGIP2 (polygalacturonase inhibiting protein 2)
- AT5G65660 (hydroxyproline-rich glycoprotein family protein)
- COW1 (Sec14p-like phosphatidylinositol transfer family protein)
- STK (K-box region and MADS-box transcription factor family protein)
- LTP3 (lipid transfer protein 3)
- ERD10 (Dehydrin family protein)
- SAUR68 (SAUR-like auxin-responsive protein family)
- AGL18 (AGAMOUS-like 18)
- NSP5 (nitrile specifier protein 5)
- GILT (Gamma interferon responsive lysosomal thiol (GILT) reductase family protein)
- SHP2 (K-box region and MADS-box transcription factor family protein)
- PMEI5 (Plant invertase/pectin methylesterase inhibitor superfamily protein)
- DELTA-VPE (delta vacuolar processing enzyme)
- DIR6 (Disease resistance-responsive (dirigent-like protein) family protein)
- ORS1 (ORGAN SIZE-like protein)
- CRC (Plant-specific transcription factor YABBY family protein)
- OCT1 (organic cation/carnitine transporter1)
- SPDS3 (spermidine synthase 3)
- AT4G12890 (Gamma interferon responsive lysosomal thiol (GILT) reductase family protein)
- GSTF6 (glutathione S-transferase 6)
- AT2G23790 (calcium uniporter (DUF607))
- SVB (plant/protein (Protein of unknown function, DUF538))
- RGP2 (reversibly glycosylated polypeptide 2)
- SUS1 (sucrose synthase 1)
- RGP1 (reversibly glycosylated polypeptide 1)
- AT5G42850 (Thioredoxin superfamily protein)
- AT1G30795 (Glycine-rich protein family)
- AT5G06190 (uncharacterized protein)
- GRP20 (glycine-rich protein 20)
- LTP4 (lipid transfer protein 4)
- AT5G44630 (Terpenoid cyclases/Protein prenyltransferases superfamily protein)
- AGL8 (AGAMOUS-like 8)
- AT1G78780 (pathogenesis-related family protein)
- INO (Plant-specific transcription factor YABBY family protein)
- VSP1 (vegetative storage protein 1)
- LOX1 (lipoxygenase 1)
- SUP (C2H2 and C2HC zinc fingers superfamily protein)
- AT1G44970 (Peroxidase superfamily protein)
- AG (K-box region and MADS-box transcription factor family protein)
- MBP2 (myrosinase-binding protein 2)
- PGIP1 (polygalacturonase inhibiting protein 1)
- FLR1 (Leucine-rich repeat (LRR) family protein)
- CXE12 (alpha/beta-Hydrolases superfamily protein)
- JR1 (Mannose-binding lectin superfamily protein)
- AT1G17030 (uncharacterized protein)
- LTP2 (lipid transfer protein 2)
- CYP96A15 (cytochrome P450, family 96, subfamily A, polypeptide 15)
- AGL20 (AGAMOUS-like 20)
- DREB2A (DRE-binding protein 2A)
- XTH15 (xyloglucan endotransglucosylase/hydrolase 15)
- SHP1 (K-box region and MADS-box transcription factor family protein)
- MEE26 (hydroxyproline-rich glycoprotein family protein)
- CYP708A3 (cytochrome P450, family 708, subfamily A, polypeptide 3)
- PGL5 (6-phosphogluconolactonase 5)
- MLP28 (MLP-like protein 28)
- AT1G27400 (Ribosomal protein L22p/L17e family protein)
- ARPN (plantacyanin)

Down-regulated carpel-expressed genes that were used to enhance the prediction of carpel-specific transcripts by ag in the predictions of array elements of the flower-specific cDNA array representing floral organ-expressed transcripts are summarized. (Table S11 PubmedID:15100403)

Set: WELLMER_CPPEL_AG_FLOWER-CDNA_DN
We have compared the gene expression profiles of inflorescences of the floral homeotic mutants apetala1, apetala2, apetala3, pistillata, and agamous with that of wild-type plants using a flower-specific cDNA microarray and a whole genome oligonucleotide array. By combining the Data sets from the individual mutant/wild type comparisons, we were able to identify a large number of genes that are, within flowers, predicted to be specifically or at least predominantly expressed in one type of floral organ. We have analyzed the expression patterns of several of these genes by in situ hybridization and found that they match the predictions that were made based on the microarray experiments. Moreover, genes with known floral organ¨Cspecific expression patterns were correctly assigned by our analysis. The vast majority of the identified transcripts are found in stamens or carpels, whereas few genes are predicted to be expressed specifically or predominantly in sepals or petals. These findings indicate that spatially limited expression of a large number of genes is part of flower development and that its extent differs significantly between the reproductive organs and the organs of the perianth.
Authors: Liming Lai and Xijin Ge
Collection: Literature
